The Photomodulatable Stiff-Stilbene Based Bis(thio)urea Channel (PSS-Btc-Ch) Family (TC 1.D.167)
============================================================

Transporter Classification Database family. Class 1: Channels/Pores; subclass 1.D: Non-Ribosomally Synthesized Channels.

The Photomodulatable Stiff-Stilbene Based Bis(thio)urea Channel (PSS-Btc-Ch) Family Wezenberg et al. 2021 demonstrated photocontrol of transmembrane transport and the membrane electrical potential using bis(thio)ureas derived from stiff-stilbene. They bind and transport anions such as chloride. The (Z)-isomers are much more active in transmembrane transport than the respective (E)-isomers. Both membrane transport and depolarization can be modulated upon irradiation, opening up new prospects toward light-based therapeutics (Wezenberg et al. 2021).